TTC27 (Homo sapiens): relations recorded in Comparative Toxicogenomics Database

TTC27 is affected by (-)-epigallocatechin 3-gallate [PMID 22079256]; 17beta-estradiol [PMID 31614463]; 2-methylcholine [PMID 21179406]; alpha phellandrene [PMID 25075043]; aristolochic acid A [PMID 33212167]; benzo[a]pyrene [PMID 19770486, 20064835, 20106945, 21632981, 21715664, 27901495 and 1 more]; benzo[a]pyrene diol epoxide I [PMID 20382639]; cadmium atom [PMID 35301059]; cisplatin [PMID 27594783]; cyclosporin A [PMID 25562108]; disodium selenite [PMID 18175754]; doxorubicin [PMID 29803840]; ethyl methanesulfonate [PMID 23649840]; hydrogen peroxide [PMID 20044591]; paracetamol [PMID 21420995, 29067470, 33387578]; potassium chromate [PMID 22079256]; quercetin [PMID 21632981]; testosterone [PMID 33359661]; trichostatin A [PMID 28542535]; valproic acid [PMID 23179753].